Cluster analysis of the Neurogranin-Calmodulin (Ng-CaM) binding proteins in the Blood Brain Barrier (BBB)
Neurogranin-MYH9 interaction regulates cytoskeletal remodeling in cerebral vasculature. Adesewa Akande, et al. Fluids Barriers CNS. 2025;22(NA). PMC12487352, F4

Cluster analysis of the Neurogranin-Calmodulin (Ng-CaM) binding proteins in the Blood Brain Barrier (BBB). A, schematic of Ng and CaM bound proteins from Ng-IP and CaM affinity pull-down assay. B, heat map and Venn diagram of Ng and CaM binding proteins. 73 proteins bind both Ng and CaM. C, Ingenuity pathway analysis (IPA) results of 73 Ng and CaM binding proteins

Candidate Homo sapiens genes, from OCR of the figure and alias matching: TPM1, ACTB, IGHG1, ALB, TRAJ56, PCLO, MYL6, ANXA2P2, MYH9, IQGAP1, TUBB, NRGN, PFKP, HSPA8, DCD, HSPA9, HNRNPM, UBB, CCDC88A, HSP90AB1, GRN, SPIRE1, MCM7, TBC1D4, GSN, VIM, PRKDC, MYO3A, KIF1C, PRDX1, ATAD3A, MPRIP, TPM3, IQGAP3, MYL12A, EEF1A1, FLNA, PKM, HSPA5, MYO1B, UBR5, IPO5, ACTR3, CAPZA1, CAMK2D, HSPD1, MAGED2, MVP, RPS18, TUBA1B, YWHAQ, PLEC, CAVIN1, PAWR, TUFM, RHO, LDHA, TRIM21, VCP, YWHAZ, CAPZB, COX6C, EEF2, HNRNPC
Candidate Mus musculus genes, from OCR of the figure and alias matching: Ng, Cm, Tpm1, Actb, Ighg1, Alb, Traj56, Pclo, Myl6, Myh9, Iqgap1, Nrgn, Pfkp, Hspa8, Myo1c, Hspa9, Hnrnpm, Ubb, Ccdc88a, Hsp90ab1, Grn, Spire1, Mcm7, Tbc1d4, Gsn, Vim, Prkdc, Myo3a, Kif1c, Prdx1, Atad3a, Mprip, Tpm3, Iqgap3, Myl12a, Eef1a1, Flna, Pkm, Hspa5, Myo1b, Ubr5, Ipo5, Actr3, Capza1, Camk2d, Hspd1, Maged2, Mvp, Rps18, Tuba1b, Ywhaq, Tubb6, Plec, Cavin1, Pawr, Tufm, Rho, Ldha, Trim21, Vcp, Ywhaz, Capzb, Cox6c, Eef2, Hnrnpc
